Type: synthetic organic

Targets:
1. casein kinase 1 gamma 1 [CSNK1G1] (inhibitor, inhibition; pIC50 6.8; human; PMID 19364658)
2. checkpoint kinase 1 [CHEK1] (inhibitor, inhibition; pIC50 7.1; human; PMID 19364658)
3. MAPK activated protein kinase 2 [MAPKAPK2] (inhibitor, inhibition; pIC50 6.4; human; PMID 19364658)
4. protein kinase A [PRKAR1A|PRKAR1B|PRKAR2A|PRKAR2B|PRKACA|PRKACB|PRKACG] (inhibitor, inhibition; pIC50 6.6; human; PMID 19364658)
5. Rho associated coiled-coil containing protein kinase 1 [ROCK1] (inhibitor, inhibition; pIC50 7.2; human; PMID 19364658)
6. ribosomal protein S6 kinase A1 [RPS6KA1] (inhibitor, inhibition; pIC50 6.5; human; PMID 19364658)

Ligand: compound 33 [PMID: 19364658]